Organism: Drosophila melanogaster

Components:
- FAD(3-) (CHEBI:57692)
- thiamine(1+) diphosphate(3-) (CHEBI:58937)
- (R)-lipoate (CHEBI:83088)
- Pdk ([Pyruvate dehydrogenase (acetyl-transferring)] kinase, mitochondrial, UniProt P91622)
- Pdhb (Pyruvate dehydrogenase E1 component subunit beta, mitochondrial, UniProt Q7K5K3)
- muc (UniProt Q9VM14)
- CG7430 (UniProt Q9VVL7)
- Pdp (UniProt Q9W3Q1)
- CG7024 (UniProt Q9W4H4)
- CG3626 (UniProt Q9W4K8)

EC: 2.7.11.2, 1.2.4.1
Rhea reactions: RHEA:19189, RHEA:15045, 1.8.1.4, RHEA:23052
Evidence: biological system reconstruction evidence based on inference from background scientific knowledge used in manual assertion (ECO:0005547)
References: PMID 38741935

Complex: Mitochondrial pyruvate dehydrogenase complex, Pdha2 variant
Complex Portal accession: CPX-26684
Also called: Mitochondrial pyruvate dehydrogenase complex, CG7024 variant

The pyruvate dehydrogenase complex (PDC) catalyzes the overall conversion of pyruvate to acetyl-CoA and CO(2). The eukaryotic Pyruvate Dehydrogenase Complex (PDC) is a multi-enzyme complex organized around a dodecahedral core formed by the dihydrolipoyl transacetylase (E2) component. To this core, multiple copies of the thiamin diphosphate-dependent pyruvate dehydrogenase (E1) component, the FAD-containing dihydrolipoamide dehydrogenase (E3) component, and one to two copies each of pyruvate dehydrogenase kinase (PDK) and pyruvate dehydrogenase phosphatase (PDP, which comprises a catalytic and regulatory subunit) are tethered via non-covalent interactions. The PDC functions in the mitochondrial matrix to catalyze the oxidative decarboxylation of pyruvate to produce acetyl-CoA and NADH and as such is the gate-keeper enzyme that links glycolysis to the Krebs cycle and lipogenic pathways.

Gene Ontology: dihydrolipoyllysine-residue acetyltransferase activity (GO:0004742); pyruvate dehydrogenase (acetyl-transferring) activity (GO:0004739); dihydrolipoyl dehydrogenase (NADH) activity (GO:0004148); pyruvate decarboxylation to acetyl-CoA (GO:0006086); pyruvate dehydrogenase complex (GO:0045254); mitochondrion (GO:0005739)